Posterior lateral line neuromast deposition enabled by phf8 Drer
Organism: Danio rerio
Type: Gene Ontology causal activity model
Gene products: phf8

Activities:
1. activity of phf8 [PMID 33330448]
   is causally upstream of or within posterior lateral line neuromast deposition [PMID 33330448]
2. activity of phf8 [PMID 33330448]
   is causally upstream of or within inner ear morphogenesis [PMID 33330448]